FLRT2 (fibronectin leucine rich transmembrane protein 2)
Signalling relations curated in SPIKE. Organism: Homo sapiens.

- Interacts with: FLRT2 [PMID 16440004]; FLRT2 [PMID 16440004]; FLRT1 [PMID 16440004]